CBX7: innate immunity interactions
Curated in InnateDB. Organism: Homo sapiens.

- RNF2 (RING1B) physically associates with CBX7 (physical association). anti bait coimmunoprecipitation, epithelial cell, prostate gland, PMID 24457600